A drug

Properties:
  Formula: C207H308N56O58S. C2H4O2. H2O
  Exact mass: 4616.2911
  Mol weight: 4619.13
  Type: Modified peptide

Efficacy:
  Melanocortin 2 receptor agonist

Targets:
  MC2R

Pathways of the targets:
  Neuroactive ligand-receptor interaction (hsa04080)
  Aldosterone synthesis and secretion (hsa04925)
  Cortisol synthesis and secretion (hsa04927)

Class:
  Hormonal agent
  DG01629  Adrenocorticotropic hormone (ACTH)

This drug is Seractide acetate (USAN).
KEGG drug D05827
Also called: Seractide acetate hydrate; Acthar gel-syntehtic (TN)

Classification:
  Drug groups > Hormonal agent > DG01629  Adrenocorticotropic hormone (ACTH)
  Target-based classification of drugs > G Protein-coupled receptors > Rhodopsin family > Melanocortin > MC2R

Comment:
  syntheses Adrenocorticotrophic hormone (ACTH)

Cross-references:
  CAS: 39295-97-1
  PubChem: 47207488
